Left side:
- cytosine (inside): CHEBI:16040; formula C4H5N3O, charge 0; SMILES Nc1cc[nH]c(=O)n1
- H(+) [hydron] (inside): CHEBI:15378; formula H, charge 1; SMILES [H+]
Right side:
- cytosine (outside): CHEBI:16040; formula C4H5N3O, charge 0; SMILES Nc1cc[nH]c(=O)n1
- H(+) [hydron] (outside): CHEBI:15378; formula H, charge 1; SMILES [H+]
Reaction SMILES (left to right): NC1=NC(=O)NC=C1.[H+]>>NC1=NC(=O)NC=C1.[H+]
Status: approved, transport across a membrane, chemically balanced.

Literature: PMID:1640834, PMID:9360962

These participants make up RHEA:29935: cytosine(in) + H(+)(in) = cytosine(out) + H(+)(out)
Cross-references: EcoCyc TRANS-RXN-116; MetaCyc TRANS-RXN-116
